NUDT7: pathway-derived functional interactions
Reactome functional interaction network. Organism: Homo sapiens.

NUDT7 is functionally linked, without direction, to [same complex, shared input] PEX10, PEX12, PEX13, PEX14, PEX2, PEX5.